Pathway figure: Temporal enrichment of glucose-centric pathways in 15-day-old wild barley (Hordeum spontaneum) leaves exposed to 500 mM NaCl across four intervals (0 h, 2 h, 12 h, 24 h)
Paper: Temporal Dynamics of Gene Expression and Metabolic Rewiring in Wild Barley (Hordeum spontaneum) Under Salt Stress. Aala A. Abulfaraj, et al. Int J Mol Sci. 2026 Jan;27(1). PMC12786027, F6

Caption: Temporal enrichment of glucose-centric pathways in 15-day-old wild barley (Hordeum spontaneum) leaves exposed to 500 mM NaCl across four intervals (0 h, 2 h, 12 h, 24 h). Further information is available in Figures S10 and S25
